SORBS2: innate immunity interactions
Curated in InnateDB. Organism: Homo sapiens.

- SUZ12 interacts with SORBS2 (physical association). anti bait coimmunoprecipitation, epithelial cell, prostate gland, PMID 24457600; affinity chromatography technology, PMID 24457600